D-Aspartic Acid
Caenorhabditis elegans, Comparative Toxicogenomics Database, MeSH D026603

Interactions in context:
- DDO-1 protein results in increased degradation of D-Aspartic Acid (PMID 32376478)
